Organism: Mycobacterium sp. (strain KMS)

Sub-pathway: thiamine phosphate from 4-amino-2-methyl-5-diphosphomethylpyrimidine and 4-methyl-5-(2-phosphoethyl)-thiazole
Step 1 of 1: Thiamine-phosphate synthase, gene thiE (Mkms_0556), UniProt A1UAB4, EC 2.5.1.3
  2-[(2R,5Z)-2-carboxy-4-methylthiazol-5(2H)-ylidene]ethyl phosphate + 4-amino-2-methyl-5-(diphosphooxymethyl)pyrimidine + 2 H(+) = thiamine phosphate + CO2 + diphosphate [RHEA:47844]
  2-(2-carboxy-4-methylthiazol-5-yl)ethyl phosphate + 4-amino-2-methyl-5-(diphosphooxymethyl)pyrimidine + 2 H(+) = thiamine phosphate + CO2 + diphosphate [RHEA:47848]
  4-methyl-5-(2-phosphooxyethyl)-thiazole + 4-amino-2-methyl-5-(diphosphooxymethyl)pyrimidine + H(+) = thiamine phosphate + diphosphate [RHEA:22328]
  Cofactors: Mg(2+)
  Evidence for the pathway: by sequence model

Pathway: thiamine diphosphate biosynthesis (cofactor biosynthesis) in Mycobacterium sp. (strain KMS).
